Relations of Homo sapiens LTC4S in Recon X, through Pathway Commons
These relations were computed from reaction records, so a cited paper may support only one of the underlying steps.

LTC4S catalyses a step that follows the step catalysed by MGST1 [PMID 8244977, 9380738, 9705753, 9755286, 11160764, 12119004]; MGST2 [PMID 8244977, 9380738, 9705753, 9755286, 11160764, 12119004]; MGST3 [PMID 8244977, 9380738, 9705753, 9755286, 11160764, 12119004].
LTC4S catalyses a step that precedes the step catalysed by GGT5 [PMID 1454853, 2753893, 6120203, 11160764, 18357468, 18357469 and 1 more].
LTC4S controls consumption of glutathionate(1-) [PMID 1454853, 7937884, 8052639, 11160764, 18184802, 18647347 and 4 more]; leukotriene A4(1-) [PMID 11160764].
LTC4S controls production of leukotriene C4(2-) [PMID 1454853, 11160764].